RIOX1
Type: protein
Organism: Homo sapiens
Identifier: Q9H6W3
Protein name: Ribosomal oxygenase 1

Curated causal relations that act on it:
1. 2-oxoglutarate(2-) (small molecule) up-regulates the activity of RIOX1 by chemical activation.
  Evidence (PMID 29981745): Histone lysine demethylases (KDMs) are 2-oxoglutarate-dependent dioxygenases (2-OGDDs) that regulate gene expression by altering chromatin structure.  2-OG is a central intermediate of the Krebs cycle, where it is produced by isocitrate dehydrogenase (IDH) isoenzymes 2 and 3.